Pathway figure: Natural products containing N–N bonds formed by a “hydrazino cassette.”
Paper: A new heme enzyme family forms hydrazine groups in diverse biosynthetic pathways. Grace E. Kenney, et al. bioRxiv. 2025 May 27;NA(NA). PMC12154649, F1

Caption: A) Structures of fosfazinomycin, kinamycin, and lomaiviticin. B) The conserved hydrazino cassette of genes found in the fzm, kin, and lom biosynthetic gene clusters. C) The roles of most of the components of this pathway have been identified, but the role of the enzymes responsible for N–N bond formation (dashed box) remained purely hypothetical. The biosynthetic pathway splits off after the production of l-hydrazinoglutarate: for kinamycin and lomaiviticin, an O-methyltransferase-like enzyme installs the diazo group on the benzofluorene scaffold,28 while the subsequent pathway in fosfazinomycin has not yet been confirmed
